Transport, peroxisomal membrane in an organism that the file does not name
Subsystem of OptFlux repository model iAL1006, a genome-scale metabolic model of an organism that the file does not name. It holds 38 reactions and 6 genes.

reaction | equation | compartment | EC | gene rule | PMID
r1275: L-lysine peroxisomal permease | L-lysine_C6H14N2O2 [cytosol] ⇌ L-lysine_C6H14N2O2 [peroxisome] | several | - | - | -
r1277: myristoyl-CoA peroxisomal permease | myristoyl-CoA_C35H62N7O17P3S [cytosol] ⇌ myristoyl-CoA_C35H62N7O17P3S [peroxisome] | several | - | Pc16g09390 or Pc13g11640 | -
r1278: octanoyl-CoA peroxisomal permease | octanoyl-CoA_C29H50N7O17P3S [cytosol] ⇌ octanoyl-CoA_C29H50N7O17P3S [peroxisome] | several | - | Pc16g09390 or Pc13g11640 | -
r1271: isopenicillin N peroxisomal permease | isopenicillin N_C14H21N3O6S [peroxisome] ⇌ isopenicillin N_C14H21N3O6S [cytosol] | several | - | - | -
r1272: L-2-aminoadipate peroxisomal permease | L-2-aminoadipate_C6H11NO4 [cytosol] ⇌ L-2-aminoadipate_C6H11NO4 [peroxisome] | several | - | - | -
r1273: L-alanine peroxisomal permease | L-alanine_C3H7NO2 [cytosol] ⇌ L-alanine_C3H7NO2 [peroxisome] | several | - | - | -
r1274: lauroyl-CoA peroxisomal permease | lauroyl-CoA_C33H58N7O17P3S [cytosol] ⇌ lauroyl-CoA_C33H58N7O17P3S [peroxisome] | several | - | Pc16g09390 or Pc13g11640 | -
r1279: octanoylpenicillin peroxisomal permease | octanoylpenicillin_C16H26N2O4S [peroxisome] ⇌ octanoylpenicillin_C16H26N2O4S [cytosol] | several | - | - | -
r1281: penicillin G peroxisomal permease | benzylpenicillin_C16H18N2O4S [peroxisome] ⇌ benzylpenicillin_C16H18N2O4S [cytosol] | several | - | - | -
r1280: palmitoyl-CoA peroxisomal permease | palmitoyl-CoA_C37H66N7O17P3S [cytosol] ⇌ palmitoyl-CoA_C37H66N7O17P3S [peroxisome] | several | - | Pc16g09390 or Pc13g11640 | -
r1288: urea peroxosomal permease | urea_CH4N2O [cytosol] ⇌ urea_CH4N2O [peroxisome] | several | - | Pc16g09650 or Pc22g01110 | -
r1289: xanthine peroxisomal permease | xanthine_C5H4N4O2 [cytosol] ⇌ xanthine_C5H4N4O2 [peroxisome] | several | - | - | -
r1286: succinate peroxisomal permease | succinate_C4H6O4 [cytosol] ⇌ succinate_C4H6O4 [peroxisome] | several | - | - | -
r1287: tridecanoyl-CoA peroxisomal permease | tridecanoyl-CoA_C34H60N7O17P3S [cytosol] ⇌ tridecanoyl-CoA_C34H60N7O17P3S [peroxisome] | several | - | Pc16g09390 or Pc13g11640 | -
r1284: pyruvate peroxisomal permease | pyruvate_C3H4O3 [cytosol] ⇌ pyruvate_C3H4O3 [peroxisome] | several | - | - | -
r1285: stearoyl-CoA peroxisomal permease | stearoyl-CoA_C39H70N7O17P3S [cytosol] ⇌ stearoyl-CoA_C39H70N7O17P3S [peroxisome] | several | - | Pc16g09390 or Pc13g11640 | -
r1282: pentadecanoyl-CoA peroxisomal permease | pentadecanoyl-CoA_C36H64N7O17P3S [cytosol] ⇌ pentadecanoyl-CoA_C36H64N7O17P3S [peroxisome] | several | - | Pc16g09390 or Pc13g11640 | -
r1283: phenoxymethylpenicillin peroxisomal permease | phenoxymethylpenicillin_C16H18N2O5S [peroxisome] ⇌ phenoxymethylpenicillin_C16H18N2O5S [cytosol] | several | - | - | -
r1269: icosanoyl-CoA peroxisomal permease | icosanoyl-CoA_C41H74N7O17P3S [cytosol] ⇌ icosanoyl-CoA_C41H74N7O17P3S [peroxisome] | several | - | Pc16g09390 or Pc13g11640 | -
r1268: hexanoylpenicillin peroxisomal permease | hexanoylpenicillin_C14H22N2O4S [peroxisome] ⇌ hexanoylpenicillin_C14H22N2O4S [cytosol] | several | - | - | -
r1265: heptadecanoyl-CoA peroxisomal permease | heptadecanoyl-CoA_C38H68N7O17P3S [cytosol] ⇌ heptadecanoyl-CoA_C38H68N7O17P3S [peroxisome] | several | - | Pc16g09390 or Pc13g11640 | -
r1264: glycolate peroxisomal permease | glycolate_C2H4O3 [cytosol] ⇌ glycolate_C2H4O3 [peroxisome] | several | - | - | -
r1267: hexanoyl-CoA peroxisomal permease | hexanoyl-CoA_C27H46N7O17P3S [cytosol] ⇌ hexanoyl-CoA_C27H46N7O17P3S [peroxisome] | several | - | Pc16g09390 or Pc13g11640 | -
r1266: heptanoyl-CoA peroxisomal permease | heptanoyl-CoA_C28H48N7O17P3S [cytosol] ⇌ heptanoyl-CoA_C28H48N7O17P3S [peroxisome] | several | - | Pc16g09390 or Pc13g11640 | -
r1261: artificial penicillin peroxisomal permease | artificial penicillin [peroxisome] ⇌ artificial penicillin [cytosol] | several | - | - | -
r1260: AMP/ATP/diphosphate peroxisomal shuttle | ATP_C10H16N5O13P3 [cytosol] + AMP_C10H14N5O7P [peroxisome] + diphosphate_H4O7P2 [peroxisome] → AMP_C10H14N5O7P [cytosol] + ATP_C10H16N5O13P3 [peroxisome] + diphosphate_H4O7P2 [cytosol] | several | - | - | -
r1263: glycine peroxisomal permease | glycine_C2H5NO2 [cytosol] ⇌ glycine_C2H5NO2 [peroxisome] | several | - | - | -
r1262: decanoyl-CoA peroxisomal permease | decanoyl-CoA_C31H54N7O17P3S [cytosol] ⇌ decanoyl-CoA_C31H54N7O17P3S [peroxisome] | several | - | Pc16g09390 or Pc13g11640 | -
r1259: allantoate peroxisomal permease | allantoate_C4H8N4O4 [cytosol] ⇌ allantoate_C4H8N4O4 [peroxisome] | several | - | Pc22g24410 | -
r1258: acetylcarnitine/carnitine peroxisomal shuttle | carnitine_C7H15NO3 [peroxisome] + acetylcarnitine_C9H17NO4 [cytosol] ⇌ carnitine_C7H15NO3 [cytosol] + acetylcarnitine_C9H17NO4 [peroxisome] | several | - | - | -
r1257: 8-hydroxypenillic acid peroxisomal permease | 8-hydroxypenillic acid_C9H12N2O5S [peroxisome] ⇌ 8-hydroxypenillic acid_C9H12N2O5S [cytosol] | several | - | - | -
r1256: 6-aminopenicillanate peroxisomal permease | 6-aminopenicillanate_C8H12N2O3S [peroxisome] ⇌ 6-aminopenicillanate_C8H12N2O3S [cytosol] | several | - | - | -
r1255: 4-hydroxyphenoxymethylpenicillin peroxisomal permease | 4-hydroxyphenoxymethylpenicillin_C16H18N2O6S [peroxisome] ⇌ 4-hydroxyphenoxymethylpenicillin_C16H18N2O6S [cytosol] | several | - | - | -
r1254: 2-hydroxybenzylpenicillin peroxisomal permease | 2-hydroxybenzylpenicillin_C16H18N2O5S [peroxisome] ⇌ 2-hydroxybenzylpenicillin_C16H18N2O5S [cytosol] | several | - | - | -
r1253: (R)-lactate peroxisomal permease | (R)-lactate_C3H6O3 [cytosol] ⇌ (R)-lactate_C3H6O3 [peroxisome] | several | - | - | -
r1252: (-)-ureidoglycolate peroxisomal permease | (-)-ureidoglycolate_C3H6N2O4 [cytosol] ⇌ (-)-ureidoglycolate_C3H6N2O4 [peroxisome] | several | - | - | -
r1276: malate peroxisomal permease | (S)-malate_C4H6O5 [cytosol] ⇌ (S)-malate_C4H6O5 [peroxisome] | several | - | Pc20g09310 | -
r1270: isocitrate/malate peroxisomal permease | isocitrate_C6H8O7 [cytosol] + (S)-malate_C4H6O5 [peroxisome] ⇌ isocitrate_C6H8O7 [peroxisome] + (S)-malate_C4H6O5 [cytosol] | several | - | - | -